Kif20b (MGI:MGI:2444576)
GO-CAM causal activity model. Organism: Mus musculus.

Annotated activities:
- Kif20b acts causally upstream of or within regulation of neuron migration [PMID 23864681]
- Kif20b acts causally upstream of or within neural tube closure [PMID 15755804]
- Kif20b acts causally upstream of or within regulation of establishment of protein localization [PMID 23864681]
- Kif20b acts causally upstream of or within regulation of establishment of cell polarity [PMID 23864681]
- Kif20b has protein binding; input Shtn1 [PMID 23864681]